# The Non-Classical Protein Exporter (NCPE) Family (TC 9.A.27)

Transporter Classification Database family. Class 9: Incompletely Characterized Transport Systems; subclass 9.A: Recognized transporters of unknown biochemical mechanism. Superfamily: Tetraspan Junctional Complex Protein or MARVEL (4JC) Superfamily. 7 transport systems.

9.A.27.1.1  The non-classical protein exporter (NCPE or Nce102) (Loibl et al., 2010)
  Example: NCPE of Saccharomyces cerevisiae NCE1 (53 aas) (AAC49349) NCE2 (173 aas) (AAB05589) [Yeast, animals]
  Substrates: protein polypeptide chain
  Proteins: NCE101 (Q02820) - Non-classical export protein 1 - Saccharomyces cerevisiae (strain ATCC 204508 / S288c) (Baker's yeast) - 1 TMS - Membrane / Single-pass membrane protein; NCE102 (Q12207) - Non-classical export protein 2 - Saccharomyces cerevisiae (strain ATCC 204508 / S288c) (Baker's yeast) - 4 TMS - Membrane / Multi-pass membrane protein
  PMIDs: 8655575, 7754713, 8641269, 9169875, 17322287, 16847258
  Pfam: PF01284

9.A.27.1.2  YGR131w, functional homologue of Nce102 (174 aas; 56% identical to Nce102) (Loibl et al., 2010).
  Example: YGR131w of Saccharomyces cerevisiae (P53279) [Yeast]
  Substrates: protein polypeptide chain
  Protein: FHN1 (P53279) - Non-classical export protein 2 homolog 1 - Saccharomyces cerevisiae (strain ATCC 204508 / S288c) (Baker's yeast) - 4 TMS - Membrane / Multi-pass membrane protein
  PMIDs: 9169869, 16847258
  Pfam: PF01284

9.A.27.1.3  Fhl1 (SPBC1685) (183 aas) (Loibl et al., 2010).
  Example: Fhl1 of Schizosaccharomyces pombe (O74333) [Yeast]
  Protein: fhn1 (O74333) - Non-classical export protein 2 homolog - Schizosaccharomyces pombe (strain 972 / ATCC 24843) (Fission yeast) - 4 TMS - Cytoplasm
  PMIDs: 11859360, 16823372
  Pfam: PF01284

9.A.27.1.4  Uncharacterized protein of 157 aas and 4 TMSs
  Example: UP of Aspergillus clavitus [Fungi]
  Protein: ACLA_000900 (A1C4R1) - Putative uncharacterized protein - Aspergillus clavatus (strain ATCC 1007 / CBS 513.65 / DSM 816 / NCTC 3887 / NRRL 1) - 4 TMS

9.A.27.1.5  Uncharacterized protein of 305 aas and 4 TMSs
  Example: UP of Lodderomyces (Saccharomyces) elongisporus [Fungi]
  Protein: A5E332 - Putative uncharacterized protein - Lodderomyces elongisporus (strain ATCC 11503 / CBS 2605 / JCM 1781 / NBRC 1676 / NRRL YB-4239) (Yeast) - 5 TMS

9.A.27.1.6  Uncharacterized protein of 189 aas and 4 TMSs
  Example: UP of Neurospora crassa [Fungi]
  Protein: NCU05230 (Q7S8H8) - Uncharacterized protein - Neurospora crassa (strain ATCC 24698 / 74-OR23-1A / CBS 708.71 / DSM 1257 / FGSC 987) - 5 TMS

9.A.27.1.7  Uncharacterized protein of 170 aas and 4 TMSs
  Example: UP of Neurospora crassa [Fungi]
  Protein: Q8NJ01 - Related to NCE102 protein - Neurospora crassa - 4 TMS